MNXR136792: reaction in the MetaNetX namespace

Reaction: H2 (MNXM1108018) + 2 H(+) (MNXM1) + 2 quinidinone (MNXM735611) + NADPH (MNXM738702) = quinidine (MNXM1371402) + quinine (MNXM2862) + NADP(+) (MNXM5)
Mass and charge balanced.

The same reaction in each source database:
- ModelSEED rxn12137: NADPH + H+ + H2 + 2 Quinidinone = NADP + Quinine + Quinidine
